Rgs22 (MGI:MGI:3613651)
Organism: Mus musculus
Type: Gene Ontology causal activity model

Annotated activities:
- Rgs22 has G-protein alpha-subunit binding; input Gna12 [PMID 18703424]
- Rgs22 has G-protein alpha-subunit binding; input Gna13 [PMID 18703424]
- Rgs22 has G-protein alpha-subunit binding; input Gna11 [PMID 18703424]
Other statements:
- Rgs22 (located in cytoplasm (part of spermatid)) [PMID 18703424]
- Rgs22 (located in cytoplasm (part of spermatocyte)) [PMID 18703424]
- Rgs22 (located in cytoplasm (part of spermatogonium)) [PMID 18703424]
- Rgs22 (located in nucleus (part of spermatid)) [PMID 18703424]